Pathway: pyridoxal 5'-phosphate salvage
Organism: Neisseria meningitidis serogroup B (strain ATCC BAA-335 / MC58)

Class: Cofactor metabolism

Sub-pathway: pyridoxal 5'-phosphate from pyridoxamine 5'-phosphate
Step 1 of 1: Pyridoxine/pyridoxamine 5'-phosphate oxidase, gene pdxH (NMB1360), UniProt Q9JYZ5, EC 1.4.3.5
  pyridoxamine 5'-phosphate + O2 + H2O = pyridoxal 5'-phosphate + H2O2 + NH4(+) [RHEA:15817]
  pyridoxine 5'-phosphate + O2 = pyridoxal 5'-phosphate + H2O2 [RHEA:15149]
  Cofactors: FMN
  Evidence for the pathway: by sequence model

Sub-pathway: pyridoxal 5'-phosphate from pyridoxine 5'-phosphate
Step 1 of 1: Pyridoxine/pyridoxamine 5'-phosphate oxidase, gene pdxH (NMB1360), UniProt Q9JYZ5, EC 1.4.3.5
  pyridoxamine 5'-phosphate + O2 + H2O = pyridoxal 5'-phosphate + H2O2 + NH4(+) [RHEA:15817]
  pyridoxine 5'-phosphate + O2 = pyridoxal 5'-phosphate + H2O2 [RHEA:15149]
  Cofactors: FMN
  Function: Catalyzes the oxidation of either pyridoxine 5'-phosphate (PNP) or pyridoxamine 5'-phosphate (PMP) into pyridoxal 5'-phosphate (PLP).
  Evidence for the pathway: by sequence model
